Complementary Roles of Chloroplast Cyclic Electron Transport and Mitochondrial Alternative Oxidase to Ensure Photosynthetic Performance
The Complementary Roles of Chloroplast Cyclic Electron Transport and Mitochondrial Alternative Oxidase to Ensure Photosynthetic Performance. Avesh Chadee, et al. Front Plant Sci. 2021;12:748204. PMC8505746, F1

(A) The photosynthetic electron transport chain in chloroplast thylakoid membrane. Linear electron transport (LET) involves both photosystems while cyclic electron transport (CET) involves only photosystem I (PSI). Both modes of electron transport contribute to the proton motive force used by chloroplast ATP synthase (cATP synthase) to generate ATP, while only LET contributes to NADPH production. ATP and NADPH support carbon fixation by the Calvin-Benson (CB) cycle. One pathway of CET involves the proton-pumping NADH dehydrogenase-like (NDH) complex, while the other pathway involves the proteins PROTON GRADIENT REGULATION5 (PGR5) and PGR5-LIKE PHOTOSYNTHETIC PHENOTYPE1 (PGRL1). The malate valve can transfer NADPH equivalents from the stroma to cytosol. (B) The respiratory electron transport chain in inner mitochondrial membrane (IMM). Complex I, a family of other internal and external alternative dehydrogenases (NDin and NDex, respectively), and Complex II oxidize reducing equivalents. Electrons partition between the cytochrome (cyt) pathway [involving Complex III, cyt c, and Complex IV (cyt c oxidase)] and alternative oxidase (AOX). The proton motive force generated by electron transport is used by the mitochondrial ATP synthase (Complex V) to generate ATP. The proton gradient can also be dissipated by uncoupling proteins (UCP). Electron flow from reducing equivalents to cyt c oxidase is more tightly coupled to the generation of proton motive force (2–3 sites of proton translocation) than is electron flow from reducing equivalents to AOX (0–1 sites of proton translocation). Fd, ferredoxin; IMS, intermembrane space; and PC, plastocyanin.
